Reaction: Hydroxylamine + D-Lactamide <-> NH3 + D-Lactoylhydroxamic acid (SABIO-RK)

Rhodococcus sp.: amidase (EC 3.5.1.4). Source: Acyl transfer activity of an amidase from Rhodococcus sp. strain R312: formation of a wide range of hydroxamic acids (PMID 9687439).
  Hydroxylamine + D-Lactamide => D-Lactoylhydroxamic acid + NH3; rate law Ping Pong Bi Bi; recombinant; pH 7, 22 °C; concentration(D-Lactamide) 0.1 M, concentration(unknown compound) 0.00165 mg/ml, Km(Hydroxylamine) 2.923 M, concentration(Hydroxylamine) 0.5 M, kcat 2504 s^-1, Km(D-Lactamide) 0.27 M